Pathway figure: Transforming growth factorB in tumour development
Paper: Transforming growth factor-β in tumour development. Charles B. Trelford, et al. Front Mol Biosci. 2022;9:991612. PMC9577372, F4

Caption: The effect of the ubiquitin-proteasome pathway on TGFβ signalling. Transforming growth factor-β (TGFβ) signalling is tightly regulated by the ubiquitin-proteasome pathway. After TGFβ binds to the TGFβ-receptors, the ubiquitin-proteasome pathway is activated to prevent uncontrolled TGFβ signalling. E1 activating enzymes hydrolases ATP to bind to ubiquitin. Ubiquitin is then transferred to an E2 conjugating enzyme. Smad7 binds to E3 ubiquitin ligases, which conjugates ubiquitin to TGFβ receptors, receptor Smads (R-Smads), Smad4, and R-Smad-Smad4 complexes. This process is repeated until TGFβ receptors, R-Smads, Smad4 or R-Smad-Smad4 complexes are polyubiquitinated. Polyubiquitinated components of the TGFβ pathway are then subject to (1) proteasome-dependent degradation or (2) the removal of the ubiquitin-linked chains mediated by deubiquitinating enzymes (DUBs).
